superoxide reductase (EC 1.15.1.2): catalytic mechanism

Neelareductase, or superoxide reductase, from the thermophilic Archaea Pyrococcus furiosus, is able to catalyse the conversion of the superoxide radical O*- into the less toxic product hydrogen peroxide. It shares this ability with a number of homologous proteins from anaerobic bacteria and archaea where the removal of the superoxide radical, a product of anaerobic respiration in these organisms, is essential for their survival. It is part of a family of mononuclear non-haem iron containing proteins, which all have the iron coordinated with a pentacoordinate 4 His Cys motif and a variable 6th ligand.
Reference protein: Superoxide reductase, sorA (P82385) of Pyrococcus furiosus (strain ATCC 43587 / DSM 3638 / JCM 8422 / Vc1)
Reaction: iron(2+) (CHEBI:29033) + 2 hydron (CHEBI:15378) + superoxide (CHEBI:18421) => hydrogen peroxide (CHEBI:16240) + iron(3+) (CHEBI:29034)

Catalytic residues:
- His16 (His16 in PDB 1do6 chain A, CATH 2.60.40.730): metal ligand
- His41 (His41 in PDB 1do6 chain A, CATH 2.60.40.730): metal ligand
- His47 (His47 in PDB 1do6 chain A, CATH 2.60.40.730): metal ligand
- His114 (His114 in PDB 1do6 chain A, CATH 2.60.40.730): metal ligand
- Cys111 (Cys111 in PDB 1do6 chain A, CATH 2.60.40.730): metal ligand
- Glu14 (Glu14 in PDB 1do6 chain A, CATH 2.60.40.730): electrostatic stabiliser, metal ligand, nucleophile
- Lys15 (Lys15 in PDB 1do6 chain A, CATH 2.60.40.730): proton donor

Mechanism proposal 1 (rating 3 of 3): The iron centre is able to reduce the superoxide radical to hydrogen peroxide, ultimately accepting electrons from a NADPH coupled oxidoreductase, thus transferring the electrons from NADPH to the superoxide radical. In doing so, the reduced iron centre Fe(II) gives an electron to the superoxide with concomitant protonation by Lys 15. This produces an intermediate Fe(III) hydroperoxide species which picks up another proton allowing hydrogen peroxide release, assisted by the binding of Glu 14 to the Fe (III) centre to replace the oxygen of the hydroperoxide as a ligand. Regeneration of the catalytic Fe (II) ion is then achieved by the donation of electrons from an NADPH oxidoreductase.
Step 1. The superoxide radical binds to the iron centre, oxidising Fe(II) to Fe(III).
Step 2. The superoxide is protonated by Lys15.
Step 3. The hydroperoxy intermediate is protonated again and released from the iron centre by Glu14. The Fe(II) centre is subsequently regenerated by the donation of electrons from an NADPH oxidoreductase.
Chemical components: intermediate terminated, overall product formed, native state of enzyme regenerated, electron transfer, redox reaction, coordination to a metal ion, intermediate formation, proton transfer
References: Structures of the Superoxide Reductase fromPyrococcus furiosusin the Oxidized and Reduced States†,‡ (PMID:10704199); Kinetics and Mechanism of Superoxide Reduction by Two-Iron Superoxide Reductase fromDesulfovibriovulgaris† (PMID:11914081); The Mechanism of Superoxide Scavenging byArchaeoglobus fulgidus Neelaredoxin (PMID:11489883); doi:10.1021/ic025684l
